Relations of Homo sapiens MIR941-2 in Comparative Toxicogenomics Database, through Pathway Commons

MIR941-2 is affected by sodium arsenite [PMID 34032870].